Relations of Homo sapiens PAEP in Comparative Toxicogenomics Database, through Pathway Commons
Pathway Commons computed the links between genes from records about chemicals. Many just mean that two genes share a chemical or a treatment in the cited papers.

PAEP catalyses a step that follows the step catalysed by ADIPOQ [PMID 17649829, 19081562]; AKR1C3 [PMID 17649829, 19010312, 20036328]; BMP15 [PMID 17649829, 22366471]; BMP2 [PMID 17649829, 23313114]; CGA [PMID 17649829, 19501113, 20378682, 22451503]; CGB3 [PMID 8263139, 17649829, 18191855, 19368227, 20130263, 22429990 and 2 more]; CGB5 [PMID 8263139, 17649829, 18191855, 19368227, 20130263, 22429990 and 2 more]; CGB8 [PMID 8263139, 17649829, 18191855, 19368227, 20130263, 22429990 and 2 more]; COMT [PMID 15288375, 17649829]; CYP11B1 [PMID 16054388, 17649829, 19900470, 22172629]; CYP19A1 [PMID 9435150, 16024248, 16030167, 16054388, 16569475, 17649829 and 4 more]; CYP1A1 [PMID 17649829, 31374317]; CYP2C19 [PMID 9714305, 17649829]; ESR1 [PMID 16061840, 17649829]; ESRRA [PMID 17649829, 20351196]; FGF8 [PMID 17649829]; FGF9 [PMID 17649829, 22798350]; FSHB [PMID 8263139, 17028438, 17649829, 18535249, 19081562, 19501113 and 12 more]; GDF9 [PMID 17649829, 22366471]; HSD11B1 [PMID 15877012, 16054388, 16751407, 17649829, 22178014, 23264615 and 1 more]; HSD17B1 [PMID 16054388, 17649829, 18855374]; HSD17B12 [PMID 16166196, 17280614, 17641292, 17649829]; HSD17B2 [PMID 16054388, 17649829]; HSD17B4 [PMID 16054388, 17649829]; HSD17B7 [PMID 16054388, 17649829].
PAEP catalyses a step that follows the step catalysed by IGF1 [PMID 17649829, 17656051, 19081562, 21239528, 21315524, 22798350 and 2 more]; IGF2 [PMID 17649829, 24055520]; LHB [PMID 8263139, 17649829, 19394185, 23433069]; NAMPT [PMID 17649829, 23315983]; PRL [PMID 2943108, 12650681, 17649829]; SULT1E1 [PMID 17649829]; TGFB1 [PMID 17649829, 18635743]; TNF [PMID 16030167, 17649829].
PAEP catalyses a step that precedes the step catalysed by AGT [PMID 15852231, 28235592]; AKR1C2 [PMID 11158055, 15852231]; AKR1C3 [PMID 15852231, 19010312, 20036328, 25463305]; AKR1C4 [PMID 11158055, 15852231]; AKR1D1 [PMID 15852231, 18624455]; CGA [PMID 15852231, 18401014, 19228890, 19603415, 20610540, 25016925 and 3 more]; CXCL8 [PMID 15780010, 15852231]; FSHB [PMID 15852231, 15967414, 16837613, 17954979, 19228890, 20660033 and 2 more]; INHBA [PMID 15852231, 20660033]; LHB [PMID 15525572, 15852231, 15967414, 16303614, 16522735, 17379658 and 8 more]; SRD5A1 [PMID 15852231, 23183084, 25463305]; TGFB1 [PMID 15852231, 18635743].
PAEP changes the state of ABCG5 [PMID 15852231, 17055487]; ABCG8 [PMID 15852231, 17055487]; AHR [PMID 10478797, 15852231]; AR [PMID 12676605, 15852231, 17021048, 17804755, 20438827]; BID [PMID 15852231, 22615136, 23482746]; CASP3 [PMID 15852231, 23482746]; CDK2 [PMID 15852231, 18850315]; CDKN1A [PMID 15852231, 18850315]; CDKN1B [PMID 15852231, 18850315]; CHRNA4 [PMID 11517245, 15852231]; CHRNB2 [PMID 11517245, 15852231]; CRH [PMID 15852231, 20702571]; CRHR1 [PMID 15852231, 20702571]; CYP17A1 [PMID 14522586, 15852231]; CYP19A1 [PMID 15852231, 16039845]; CYP2C9 [PMID 15852231, 21768169]; EDN1 [PMID 15852231, 21795739]; ESR2 [PMID 15852231, 19913605]; FOXO1 [PMID 15852231, 21768169]; G6PC1 [PMID 15852231, 21768169]; GH1 [PMID 15772906, 15852231]; GNRH1 [PMID 10566683, 15852231]; HNF4A [PMID 15852231, 21768169]; HSD17B10 [PMID 15852231, 25526675]; IGF1 [PMID 15809018, 15852231].
PAEP changes the state of IGFBP1 [PMID 15852231, 20085912, 26604029]; IGFBP2 [PMID 15809018, 15852231]; IGFBP3 [PMID 15809018, 15852231]; IL11 [PMID 15852231, 20074812]; IL12A [PMID 15852231, 20130130]; IL12B [PMID 15852231, 20130130]; IL6 [PMID 15852231, 16134523, 17000234, 22546503]; INHBA [PMID 15852231, 17636213]; LEP [PMID 15852231, 16048798]; MMP3 [PMID 15852231, 16009159]; MMP7 [PMID 15852231, 16009159]; NCOA1 [PMID 15852231, 21768169]; NR1I2 [PMID 14613717, 15852231, 16054614, 21291553]; NR1I3 [PMID 15852231, 21768169]; NR3C1 [PMID 15852231, 16507850, 17509631, 18060946]; ORM1 [PMID 8946472, 15852231, 16901474]; ORM2 [PMID 8946472, 15852231]; PCK1 [PMID 15852231, 21768169]; PGR [PMID 1544902, 4375319, 7414049, 14579009, 14667981, 15189034 and 9 more]; PRL [PMID 15852231, 20074812, 26604029, 32004626]; PTK2 [PMID 15852231, 21933904, 23482746]; SHBG [PMID 15852231, 25349334]; TGFB1 [PMID 15852231, 16403803]; VEGFA [PMID 15852231, 16888808].
PAEP controls consumption of 17beta-estradiol [PMID 17649829]; cortisol [PMID 17649829]; progesterone [PMID 17649829].
PAEP controls production of estrogen [PMID 15852231]; progesterone [PMID 15852231].
PAEP is affected by 17beta-estradiol [PMID 18191855, 20660070, 20823114, 23029392]; 2,3,7,8-tetrachlorodibenzodioxine [PMID 15886252]; 2-palmitoylglycerol [PMID 37199045]; 5-azacytidine [PMID 20823114]; 8-anilinonaphthalene-1-sulfonic acid; N(alpha)-methyl-L-tryptophan [PMID 31054353]; Resveratrol [PMID 23557933]; aflatoxin B1 [PMID 21632981]; azathioprine [PMID 22623647]; benzo[a]pyrene [PMID 27901495]; bucladesine [PMID 20823114]; calcitriol [PMID 21592394]; carmustine [PMID 15980968]; cobalt dichloride [PMID 22941251]; copper(II) sulfate [PMID 19549813]; cyclosporin A [PMID 21632981, 25562108]; diazinon [PMID 22964155]; doxorubicin [PMID 29803840]; medroxyprogesterone acetate [PMID 20823114]; progesterone [PMID 20660070, 23029392]; propanal [PMID 26079696]; quercetin [PMID 21632981]; silicon dioxide [PMID 25895662]; testosterone [PMID 21592394]; triclosan [PMID 30510588].
PAEP is affected by tris(2-butoxyethyl) phosphate [PMID 29024780]; valproic acid [PMID 28001369].